Pathway figure: Biosynthetic pathway of photosynthetic carotenoids in the diatom Phaeodactylum tricornutum from lycopene to fucoxanthin and diatoxanthin
Paper: Photosynthetic Pigments in Diatoms. Paulina Kuczynska, et al. Mar Drugs. 2015 Sep;13(9):5847-5881. PMC4584358, Figure 2
